Actin-cytoskeleton signaling pathway and the candidate genes involved in colorectal cancer progression in patients with ulcerative colitis
The Actin-Cytoskeleton Pathway and Its Potential Role in Inflammatory Bowel Disease-Associated Human Colorectal Cancer. Ziad Kanaan, et al. Genet Test Mol Biomarkers. 2010 Jun;14(3):347-353. PMC2938833, F2

The actin-cytoskeleton signaling pathway and the candidate genes involved in colorectal cancer progression in patients with ulcerative colitis. FGF-2, Pfn-2, Rdx, and Abi-2 are up-regulated (black). DIAPH1/DRF1 is down-regulated (light gray). FGF-2, fibroblast growth factor-2; Pfn-2, profilin-2; Rdx, radixin; Abi-2, Abelson interactor-2; DIAPH1, diaphanous homolog.

Text mining of the figure suggests these Homo sapiens genes: EGF, F2, LBP, CD14, GRB2, ARHGEF1, ARHGEF12, RHOA, BAIAP2, ABI2
